EC 2.7.1.6: galactokinase

Class: Transferases (EC 2.-.-.-) > Transferring phosphorus-containing groups (EC 2.7.-.-) > Phosphotransferases with an alcohol group as acceptor (EC 2.7.1.-)
Reaction catalysed:
- alpha-D-galactose + ATP = alpha-D-galactose 1-phosphate + ADP + H(+)
Rhea reactions: alpha-D-galactose + ATP = alpha-D-galactose 1-phosphate + ADP + H(+) (RHEA:13553)
Comments:
- Part of the Leloir pathway for galactose metabolism.
- The enzymes from mammals and from the bacterium Escherichia coli have no activity with N-acetyl-alpha-D-galactosamine.
Cofactors recorded on its proteins: Mg(2+) (1), Mn(2+) (1), Ca(2+) (1)
Pathways recorded on its proteins:
- Carbohydrate metabolism; galactose metabolism (146)

Swiss-Prot proteins (146 in 146 organisms):
- Actinobacillus pleuropneumoniae (Haemophilus pleuropneumoniae): galK (P94169)
- Actinobacillus pleuropneumoniae serotype 3 (strain JL03): galK (B0BPT5)
- Actinobacillus pleuropneumoniae serotype 5b (strain L20): galK (A3N103)
- Actinobacillus pleuropneumoniae serotype 7 (strain AP76): galK (B3H1M3)
- Actinobacillus succinogenes (strain ATCC 55618 / DSM 22257 / CCUG 43843 / 130Z): galK (A6VQK2)
- Aeromonas hydrophila subsp. hydrophila (strain ATCC 7966 / DSM 30187 / BCRC 13018 / CCUG 14551 / JCM 1027 / KCTC 2358 / NCIMB 9240 / NCTC 8049): galK (A0KQH8)
- Aliivibrio fischeri (strain ATCC 700601 / ES114) (Vibrio fischeri): galK (Q5E0M1)
- Aliivibrio fischeri (strain MJ11) (Vibrio fischeri): galK (B5ETC9)
- Arabidopsis thaliana (Mouse-ear cress): GAL1 (Q9SEE5)
- Bacillus subtilis (strain 168): galK (P39574)
- Bos taurus (Bovine): GALK1 (A6H768)
- Caldanaerobacter subterraneus subsp. tengcongensis (strain DSM 15242 / JCM 11007 / NBRC 100824 / MB4) (Thermoanaerobacter tengcongensis): galK (Q8R8R7)
- Candida albicans (Yeast): GAL1 (P56091)
- Candida maltosa (Yeast): GAL1 (P56599)
- Canis lupus familiaris (Dog) (Canis familiaris): GALK1 (Q9GKK4)
- Chloroflexus aggregans (strain MD-66 / DSM 9485): galK (B8GCS2)
- Chloroflexus aurantiacus (strain ATCC 29364 / DSM 637 / Y-400-fl): galK (B9LFE4)
- Chloroflexus aurantiacus (strain ATCC 29366 / DSM 635 / J-10-fl): galK (A9WB97)
- Citrobacter koseri (strain ATCC BAA-895 / CDC 4225-83 / SGSC4696): galK (A8AJ37)
- Clostridium acetobutylicum (strain ATCC 824 / DSM 792 / JCM 1419 / IAM 19013 / LMG 5710 / NBRC 13948 / NRRL B-527 / VKM B-1787 / 2291 / W): galK (Q97EZ6)
- Clostridium beijerinckii (strain ATCC 51743 / NCIMB 8052) (Clostridium acetobutylicum): galK (A6M1P8)
- Clostridium perfringens (strain 13 / Type A): galK (Q8XKP9)
- Clostridium perfringens (strain ATCC 13124 / DSM 756 / JCM 1290 / NCIMB 6125 / NCTC 8237 / Type A): galK (Q0TQU5)
- Clostridium perfringens (strain SM101 / Type A): galK (Q0ST92)
- Clostridium tetani (strain Massachusetts / E88): galK (Q896X8)
- Cronobacter sakazakii (strain ATCC BAA-894) (Enterobacter sakazakii): galK (A7MIX5)
- Dictyostelium discoideum (Social amoeba): galK (Q54DN6)
- Enterobacter sp. (strain 638): galK (A4W899)
- Enterococcus faecalis (strain ATCC 700802 / V583): galK (Q836P0)
- Erwinia tasmaniensis (strain DSM 17950 / CFBP 7177 / CIP 109463 / NCPPB 4357 / Et1/99): galK (B2VBV2)
- Escherichia coli (strain 55989 / EAEC): galK (B7LAF8)
- Escherichia coli (strain ATCC 8739 / DSM 1576 / NBRC 3972 / NCIMB 8545 / WDCM 00012 / Crooks): galK (B1IXX9)
- Escherichia coli (strain K12 / MC4100 / BW2952): galK (C4ZXS8)
- Escherichia coli (strain K12): galK (P0A6T3)
- Escherichia coli (strain SE11): galK (B6I7R1)
- Escherichia coli (strain SMS-3-5 / SECEC): galK (B1LM48)
- Escherichia coli (strain UTI89 / UPEC): galK (Q1REH4)
- Escherichia coli O127:H6 (strain E2348/69 / EPEC): galK (B7ULN0)
- Escherichia coli O139:H28 (strain E24377A / ETEC): galK (A7ZJD2)
- Escherichia coli O157:H7: galK (P0A6T4)
- Escherichia coli O157:H7 (strain EC4115 / EHEC): galK (B5YRF5)
- Escherichia coli O17:K52:H18 (strain UMN026 / ExPEC): galK (B7N9Z9)
- Escherichia coli O1:K1 / APEC: galK (A1A900)
- Escherichia coli O45:K1 (strain S88 / ExPEC): galK (B7MGL4)
- Escherichia coli O6:H1 (strain CFT073 / ATCC 700928 / UPEC): galK (Q8FJS1)
- Escherichia coli O6:K15:H31 (strain 536 / UPEC): galK (Q0TJU4)
- Escherichia coli O7:K1 (strain IAI39 / ExPEC): galK (B7NNH9)
- Escherichia coli O8 (strain IAI1): galK (B7M6C0)
- Escherichia coli O81 (strain ED1a): galK (B7MPP1)
- Escherichia coli O9:H4 (strain HS): galK (A7ZY13)
- Escherichia fergusonii (strain ATCC 35469 / DSM 13698 / CCUG 18766 / IAM 14443 / JCM 21226 / LMG 7866 / NBRC 102419 / NCTC 12128 / CDC 0568-73): galK (B7LK02)
- Exiguobacterium artemiae (strain DSM 17290 / CCUG 55495 / CIP 109462 / JCM 13490 / 255-15) (Exiguobacterium sibiricum): galK (B1YIH8)
- Fusobacterium nucleatum subsp. nucleatum (strain ATCC 25586 / DSM 15643 / BCRC 10681 / CIP 101130 / JCM 8532 / KCTC 2640 / LMG 13131 / VPI 4355): galK (Q8RHD0)
- Glaesserella parasuis serovar 5 (strain SH0165) (Haemophilus parasuis): galK (B8F7C7)
- Haemophilus influenzae (strain ATCC 51907 / DSM 11121 / KW20 / Rd): galK (P31767)
- Haemophilus influenzae (strain PittEE): galK (A5UDQ5)
- Haemophilus influenzae (strain PittGG): galK (A5UHX0)
- Halalkalibacterium halodurans (strain ATCC BAA-125 / DSM 18197 / FERM 7344 / JCM 9153 / C-125) (Bacillus halodurans): galK (Q9KDV4)
- Homo sapiens (Human): GALK1 (P51570)
- Kluyveromyces lactis (strain ATCC 8585 / CBS 2359 / DSM 70799 / NBRC 1267 / NRRL Y-1140 / WM37) (Yeast) (Candida sphaerica): GAL1 (P09608)
- Lacticaseibacillus casei (Lactobacillus casei): galK (O84902)
- Lacticaseibacillus casei (strain BL23) (Lactobacillus casei): galK (B3W7I5)
- Lacticaseibacillus paracasei (strain ATCC 334 / BCRC 17002 / CCUG 31169 / CIP 107868 / KCTC 3260 / NRRL B-441) (Lactobacillus paracasei): galK (Q03BB8)
- Lactiplantibacillus plantarum (strain ATCC BAA-793 / NCIMB 8826 / WCFS1) (Lactobacillus plantarum): galK (Q88SE8)
- Lactobacillus helveticus (Lactobacillus suntoryeus): galK (Q00052)
- Lactococcus lactis subsp. cremoris (strain MG1363): galK (Q9S6S2)
- Lactococcus lactis subsp. lactis (strain IL1403) (Streptococcus lactis): galK (Q9R7D7)
- Levilactobacillus brevis (strain ATCC 367 / BCRC 12310 / CIP 105137 / JCM 1170 / LMG 11437 / NCIMB 947 / NCTC 947) (Lactobacillus brevis): galK (Q03PA8)
- Ligilactobacillus salivarius (strain UCC118) (Lactobacillus salivarius): galK (Q1WUZ4)
- Limosilactobacillus fermentum (strain NBRC 3956 / LMG 18251) (Lactobacillus fermentum): galK (B2GEP6)
- Limosilactobacillus reuteri (strain DSM 20016) (Lactobacillus reuteri): galK (A5VME2)
- Limosilactobacillus reuteri subsp. reuteri (strain JCM 1112) (Lactobacillus reuteri): galK (B2G9P6)
- Lodderomyces parapsilosis (Yeast) (Candida parapsilosis): GAL1 (O42821)
- Mannheimia succiniciproducens (strain KCTC 0769BP / MBEL55E): galK (Q65UV5)
- Mus musculus (Mouse): Galk1 (Q9R0N0)
- Mycobacterium bovis (strain ATCC BAA-935 / AF2122/97): galK (Q7U1L7)
- Mycobacterium bovis (strain BCG / Pasteur 1173P2): galK (A1KG98)
- Mycobacterium bovis (strain BCG / Tokyo 172 / ATCC 35737 / TMC 1019): galK (C1AKV1)
- Mycobacterium tuberculosis (strain ATCC 25177 / H37Ra): galK (A5U003)
- Mycobacterium tuberculosis (strain ATCC 25618 / H37Rv): galK (P9WN63)
- Mycobacterium tuberculosis (strain CDC 1551 / Oshkosh): galK (P9WN62)
- Pasteurella multocida (strain Pm70): galK (P57899)
- Proteus mirabilis (strain HI4320): galK (B4F0A6)
- Pyrococcus furiosus (strain ATCC 43587 / DSM 3638 / JCM 8422 / Vc1): galK (Q9HHB6)
- Pyrococcus horikoshii (strain ATCC 700860 / DSM 12428 / JCM 9974 / NBRC 100139 / OT-3): galK (O58107)
- Roseiflexus castenholzii (strain DSM 13941 / HLO8): galK (A7NI09)
- Roseiflexus sp. (strain RS-1): galK (A5UZX0)
- Saccharomyces cerevisiae (strain ATCC 204508 / S288c) (Baker's yeast): GAL1 (P04385)
- Salmonella agona (strain SL483): galK (B5F052)
- Salmonella arizonae (strain ATCC BAA-731 / CDC346-86 / RSK2980): galK (A9MJI2)
- Salmonella choleraesuis (strain SC-B67): galK (Q57RI3)
- Salmonella dublin (strain CT_02021853): galK (B5FP41)
- Salmonella enteritidis PT4 (strain P125109): galK (B5QX45)
- Salmonella gallinarum (strain 287/91 / NCTC 13346): galK (B5R741)
- Salmonella heidelberg (strain SL476): galK (B4TC28)
- Salmonella newport (strain SL254): galK (B4SZH7)
- Salmonella paratyphi A (strain AKU_12601): galK (B5BC50)
- Salmonella paratyphi A (strain ATCC 9150 / SARB42): galK (Q5PG77)
- Salmonella paratyphi B (strain ATCC BAA-1250 / SPB7): galK (A9MTL0)
- Salmonella paratyphi C (strain RKS4594): galK (C0PWW2)
- Salmonella schwarzengrund (strain CVM19633): galK (B4TQR9)
- Salmonella typhi: galK (Q8Z8B0)
- Salmonella typhimurium (strain LT2 / SGSC1412 / ATCC 700720): galK (P22713)
- Schizosaccharomyces pombe (strain 972 / ATCC 24843) (Fission yeast): gal1 (Q9HDU2)
- Serratia proteamaculans (strain 568): galK (A8GBA5)
- Shigella boydii serotype 18 (strain CDC 3083-94 / BS512): galK (B2TUY8)
- Shigella boydii serotype 4 (strain Sb227): galK (Q324G2)
- Shigella dysenteriae serotype 1 (strain Sd197): galK (Q32IG8)
- Shigella flexneri: galK (Q83M01)
- Shigella flexneri serotype 5b (strain 8401): galK (Q0T6Y7)
- Shigella sonnei (strain Ss046): galK (Q3Z453)
- Staphylococcus carnosus (strain TM300): galK (Q9RGS1)
- Staphylococcus saprophyticus subsp. saprophyticus (strain ATCC 15305 / DSM 20229 / NCIMB 8711 / NCTC 7292 / S-41): galK (Q49ZK2)
- Streptococcus mutans serotype c (strain ATCC 700610 / UA159): galK (P96993)
- Streptococcus pneumoniae (strain ATCC BAA-255 / R6): galK (Q8DNK7)
- Streptococcus pneumoniae serotype 4 (strain ATCC BAA-334 / TIGR4): galK (Q97NZ6)
- Streptococcus suis (strain 05ZYH33): galK (A4VT88)
- Streptococcus thermophilus: galK (Q9ZB10)
- Streptococcus thermophilus (strain ATCC BAA-491 / LMD-9): galK (Q03JS8)
- Streptococcus thermophilus (strain CNRZ 1066): galK (Q5LYY7)
- Streptomyces coelicolor (strain ATCC BAA-471 / A3(2) / M145): galK (Q9K3S8)
- Streptomyces lividans: galK (P13227)
- Thermococcus kodakarensis (strain ATCC BAA-918 / JCM 12380 / KOD1) (Pyrococcus kodakaraensis (strain KOD1)): galK (Q5JEK8)
- Thermosipho africanus (strain TCF52B): galK (B7IDE2)
- Thermotoga maritima (strain ATCC 43589 / DSM 3109 / JCM 10099 / NBRC 100826 / MSB8): galK (P56838)
- Thermotoga neapolitana: galK (O85253)
- Thermotoga neapolitana (strain ATCC 49049 / DSM 4359 / NBRC 107923 / NS-E): galK (B9K9C8)
- Thermotoga petrophila (strain ATCC BAA-488 / DSM 13995 / JCM 10881 / RKU-1): galK (A5IMZ6)
- Thermotoga sp. (strain RQ2): galK (B1LCQ5)
- Tolumonas auensis (strain DSM 9187 / NBRC 110442 / TA 4): galK (C4LB24)
- Treponema pallidum (strain DSM 117211 / Nichols): galK (O83433)
- Vibrio campbellii (strain ATCC BAA-1116): galK (A7MV01)
- Vibrio cholerae serotype O1 (strain ATCC 39315 / El Tor Inaba N16961): galK (Q9KRP1)
- Vibrio parahaemolyticus serotype O3:K6 (strain RIMD 2210633): galK (Q87M60)
- Vibrio vulnificus (strain CMCP6): galK (Q8DBN9)
- Vibrio vulnificus (strain YJ016): galK (Q7MI80)
- Yersinia enterocolitica serotype O:8 / biotype 1B (strain NCTC 13174 / 8081): galK (A1JRX5)
- Yersinia pestis: galK (Q8ZGY3)
- Yersinia pestis (strain Pestoides F): galK (A4TNR8)
- Yersinia pestis bv. Antiqua (strain Angola): galK (A9R3B5)
- Yersinia pestis bv. Antiqua (strain Antiqua): galK (Q1C960)
- Yersinia pestis bv. Antiqua (strain Nepal516): galK (Q1CFP0)
- Yersinia pseudotuberculosis serotype I (strain IP32953): galK (Q66D80)
- Yersinia pseudotuberculosis serotype IB (strain PB1/+): galK (B2K8R6)
- Yersinia pseudotuberculosis serotype O:1b (strain IP 31758): galK (A7FKP2)
- Yersinia pseudotuberculosis serotype O:3 (strain YPIII): galK (B1JST8)
